RHEA:51720: octadecanoate(out) + ATP(in) + CoA(in) + H(+)(out) = octadecanoyl-CoA(in) + AMP(in) + diphosphate(in) + H(+)(in)

Left side:
- octadecanoate (outside): CHEBI:25629; formula C18H35O2, charge -1; SMILES CCCCCCCCCCCCCCCCCC(=O)[O-]
- ATP [ATP(4−)] (inside): CHEBI:30616; formula C10H12N5O13P3, charge -4; SMILES Nc1ncnc2c1ncn2[C@@H]1O[C@H](COP(=O)([O-])OP(=O)([O-])OP(=O)([O-])[O-])[C@@H](O)[C@H]1O
- CoA [coenzyme A(4−)] (inside): CHEBI:57287; formula C21H32N7O16P3S, charge -4; SMILES CC(C)(COP(=O)([O-])OP(=O)([O-])OC[C@H]1O[C@@H](n2cnc3c(N)ncnc32)[C@H](O)[C@@H]1OP(=O)([O-])[O-])[C@@H](O)C(=O)NCCC(=O)NCCS
- H(+) [hydron] (outside): CHEBI:15378; formula H, charge 1; SMILES [H+]
Right side:
- octadecanoyl-CoA [stearoyl-CoA(4−)] (inside): CHEBI:57394; formula C39H66N7O17P3S, charge -4; SMILES CCCCCCCCCCCCCCCCCC(=O)SCCNC(=O)CCNC(=O)[C@H](O)C(C)(C)COP(=O)([O-])OP(=O)([O-])OC[C@H]1O[C@@H](n2cnc3c(N)ncnc32)[C@H](O)[C@@H]1OP(=O)([O-])[O-]
- AMP [adenosine 5'-monophosphate(2−)] (inside): CHEBI:456215; formula C10H12N5O7P, charge -2; SMILES Nc1ncnc2c1ncn2[C@@H]1O[C@H](COP(=O)([O-])[O-])[C@@H](O)[C@H]1O
- diphosphate [diphosphate(3−)] (inside): CHEBI:33019; formula HO7P2, charge -3; SMILES O=P([O-])([O-])OP(=O)([O-])O
- H(+) [hydron] (inside): CHEBI:15378; formula H, charge 1; SMILES [H+]
Reaction SMILES (left to right): CCCCCCCCCCCCCCCCCC(=O)[O-].NC1=NC=NC2=C1N=CN2[C@@H]1O[C@H](COP(=O)([O-])OP(=O)([O-])OP(=O)([O-])[O-])[C@@H](O)[C@H]1O.CC(C)(COP(=O)([O-])OP(=O)([O-])OC[C@H]1O[C@@H](N2C=NC3=C2N=CN=C3N)[C@H](O)[C@@H]1OP(=O)([O-])[O-])[C@@H](O)C(=O)NCCC(=O)NCCS.[H+]>>CCCCCCCCCCCCCCCCCC(=O)SCCNC(=O)CCNC(=O)[C@H](O)C(C)(C)COP(=O)([O-])OP(=O)([O-])OC[C@H]1O[C@@H](N2C=NC3=C2N=CN=C3N)[C@H](O)[C@@H]1OP(=O)([O-])[O-].NC1=NC=NC2=C1N=CN2[C@@H]1O[C@H](COP(=O)([O-])[O-])[C@@H](O)[C@H]1O.O=P([O-])([O-])OP(=O)([O-])O.[H+]
Status: approved, transport across a membrane, chemically balanced.
Specific form of: a fatty acid(out) + ATP(in) + CoA(in) + H(+)(out) = a fatty acyl-CoA(in) + AMP(in) + diphosphate(in) + H(+)(in) (RHEA:51580)
